Hypothesis: central neuroendocrine and peripheral mechanisms in generation of sex bias in PH
Hypothesis: Neuroendocrine Mechanisms (Hypothalamus–Growth Hormone–STAT5 Axis) Contribute to Sex Bias in Pulmonary Hypertension. Pravin B Sehgal, et al. Mol Med. 2015;21(1):688-701. PMC4749490, Figure 1

Hypothesis: central neuroendocrine and peripheral mechanisms in generation of sex bias in PH. Male (M: “pulsatile”) versus female (F: “more continuous”) patterned secretion of GH by the pituitary followed by patterned activation of the STAT5a/b-BCL6 axis represents a well-established pathway () to functionally connect the hypothalamus/pituitary on the one hand and pulmonary vascular tissues on the other hand as a mechanism for generating sex-biased gene expression in the latter. Upstream of pituitary/GH would be multifactorial central sex-bias mechanisms that impinge on the hypothalamus and effectuate M versus F patterns of secretion of GHRH; these include estradiol-17β (E2), serotonin (5-HT), cytokines and BMPs. Downstream of STAT5-BCL6 in peripheral pulmonary vascular cells would be hundreds of responsive genes for which patterned expression together contributes to the sex-biased disease process involving cell proliferation, cell hypertrophy, resistance to apoptosis and cytokine/growth factor secretion. The hypothesis also includes direct effects of various mediators (for example, cytokines and growth factors) at the level of the peripheral pulmonary vascular cells in a sex- and species-biased manner due to underlying gene expression changes (of on the order of perhaps 500–1,000 genes) already effectuated through the GH-STAT5 axis.

Possible Homo sapiens genes, matched automatically to the figure's text: MICE, CAV1, PAH, STAT5A, BCL6
